ErbB signaling
Homo sapiens pathway, WikiPathways WP673
Classified as: oxidative phosphorylation pathway; multiple sclerosis; epidermal growth factor/neuregulin signaling pathway; Alzheimer's disease; cancer

The ErbB protein family or epidermal growth factor receptor (EGFR) family is a family of four structurally related receptor tyrosine kinases. Insufficient ErbB signaling in humans is associated with the development of neurodegenerative diseases, such as multiple sclerosis and Alzheimer's Disease. In mice loss of signaling by any member of the ErbB family results in embryonic lethality with defects in organs including the lungs, skin, heart and brain. Excessive ErbB signaling is associated with the development of a wide variety of types of solid tumor. ErbB-1 and ErbB-2 are found in many human cancers and their excessive signaling may be critical factors in the development and malignancy of these tumors.

The ErbB protein family consists of 4 members

* ErbB-1, also named epidermal growth factor receptor (EGFR)

* ErbB-2, also named HER2 in humans and neu in rodents

* ErbB-3, also named HER3 and

* ErbB-4, also named HER4

The four members of the ErbB protein family are capable of forming homodimers, heterodimers, and possibly higher order oligomers upon activation by a subset of potential growth factor ligands. Phosphorylation sites were added based on information from PhosphoSitePlus (R), www.phosphosite.org.

Proteins on this pathway have targeted assays available via the CPTAC Assay Portal.

Interactions:
- AKT2 {P at Thr309} inhibits FOXO1 {P at Thr24, P at Ser256, P at Ser319}
- FOXO1 {P at Thr24, P at Ser256, P at Ser319} leads to p27 (CDKN1B)
- EGFR leads to (PLCG2, PLCG1 {P at Tyr771, P at Tyr1253, P at Tyr783})
- EGFR leads to (CBL {P at Tyr700}, CBLB)
- EGFR leads to (STAT5A {P at Tyr694}, STAT5B {P at Tyr699})
- EGFR leads to SRC {P at Tyr216, P at Tyr419}
- EGFR leads to GRB2
- (PLCG2, PLCG1 {P at Tyr771, P at Tyr1253, P at Tyr783}) leads to IP3
- (PLCG2, PLCG1 {P at Tyr771, P at Tyr1253, P at Tyr783}) leads to Diacylglycerol
- IP3 leads to ER
- ER leads to Ca²⁺
- Ca²⁺ leads to (CAMK2A, CAMK2B, CAMK2D, CAMK2G)
- Ca²⁺ leads to (PRKCA, PRKCB, PRKCG)
- (CAMK2A, CAMK2B, CAMK2D, CAMK2G) leads to Cellular targets (dashed line)
- (PRKCA, PRKCB, PRKCG) leads to Cellular targets (dashed line)
- Diacylglycerol leads to (PRKCA, PRKCB, PRKCG)
- (CBL {P at Tyr700}, CBLB) leads to Receptor ubiquitylation (dashed line)
- Receptor ubiquitylation leads to Degradation (dashed line)
- (STAT5A {P at Tyr694}, STAT5B {P at Tyr699}) leads to DNA [nucleus]
- SRC {P at Tyr216, P at Tyr419} leads to PTK2 {P at Tyr576, P at Tyr407, P at Tyr397, P at Tyr861, P at Tyr925, P at Tyr577}
- PTK2 {P at Tyr576, P at Tyr407, P at Tyr397, P at Tyr861, P at Tyr925, P at Tyr577} leads to Adhesion Migration (dashed line)
- GRB2 leads to GAB1
- GAB1 leads to (PIK3CA, PIK3R3, PIK3R2 {P at Tyr605, P at Ser608}, PIK3R1, PIK3CD {P at Tyr524, P at Ser1039}, PIK3CB {P at Ser1070})
- (PIK3CA, PIK3R3, PIK3R2 {P at Tyr605, P at Ser608}, PIK3R1, PIK3CD {P at Tyr524, P at Ser1039}, PIK3CB {P at Ser1070}) leads to PIP2
- PIP2 leads to PIP3
- PIP3 leads to PDPK1
- PDPK1 leads to (AKT1 {P at Thr308, P at Ser473}, AKT2 {P at Thr309}, AKT3 {P at Thr305})
- (AKT1 {P at Thr308, P at Ser473}, AKT2 {P at Thr309}, AKT3 {P at Thr305}) inhibits MDM2 {P at Ser186, P at Ser166, P at Ser188}
- (AKT1 {P at Thr308, P at Ser473}, AKT2 {P at Thr309}, AKT3 {P at Thr305}) leads to MTOR {P at Ser2448}
- MDM2 {P at Ser186, P at Ser166, P at Ser188} inhibits p53 (TP53)
- MTOR {P at Ser2448} leads to (AKT1 {P at Thr308, P at Ser473}, AKT2 {P at Thr309}, AKT3 {P at Thr305})
- MTOR {P at Ser2448} leads to RPS6KB1 {P at Thr412, P at Ser394}
- MTOR {P at Ser2448} inhibits EIF4EBP1 {P at Ser65, P at Thr37, P at Thr70, P at Thr46}
- EGFR leads to (CRK, CRKL {P at Tyr132})
- EGFR leads to (NCK1, NCK2) (dashed line)
- EGFR leads to Shc (SHC2, SHC3, SHC4, SHC1 {P at Tyr427, P at Tyr350, P at Tyr349})
- (CRK, CRKL {P at Tyr132}) leads to (ABL1, ABL2)
- (NCK1, NCK2) leads to (PAK4, PAK1, PAK2, PAK3, PAK5, PAK6, BUB1B-PAK6)
- (PAK4, PAK1, PAK2, PAK3, PAK5, PAK6, BUB1B-PAK6) leads to (MAP2K7, MAP2K4) (dashed line)
- (MAP2K7, MAP2K4) leads to (MAPK10, MAPK8 {P at Tyr185, P at Thr183}, MAPK9 {P at Ser407, P at Thr404, P at Thr183, P at Tyr185})
- (MAPK10, MAPK8 {P at Tyr185, P at Thr183}, MAPK9 {P at Ser407, P at Thr404, P at Thr183, P at Tyr185}) leads to (JUN {P at Ser63, P at Ser73}, ELK1)
- (JUN {P at Ser63, P at Ser73}, ELK1) leads to DNA [nucleus]
- Shc (SHC2, SHC3, SHC4, SHC1 {P at Tyr427, P at Tyr350, P at Tyr349}) leads to GRB2
- GRB2 leads to (SOS1, SOS2)
- (SOS1, SOS2) leads to (HRAS, KRAS, NRAS)
- (HRAS, KRAS, NRAS) leads to (ARAF, BRAF, RAF1 {P at Thr491})
- (ARAF, BRAF, RAF1 {P at Thr491}) leads to (MAP2K1 {P at Ser222, P at Ser218}, MAP2K2 {P at Ser222, P at Ser226})
- (MAP2K1 {P at Ser222, P at Ser218}, MAP2K2 {P at Ser222, P at Ser226}) leads to (MAPK1 {P at Thr185, P at Tyr187}, MAPK3 {P at Thr202, P at Tyr204})
- (MAPK1 {P at Thr185, P at Tyr187}, MAPK3 {P at Thr202, P at Tyr204}) leads to (ELK1 {P at Ser383, P at Ser389}, MYC {P at Thr58, P at Ser62})
- (MAPK1 {P at Thr185, P at Tyr187}, MAPK3 {P at Thr202, P at Tyr204}) inhibits BIM (BCL2L11) {P at Ser87, P at Ser69}
- (MAPK1 {P at Thr185, P at Tyr187}, MAPK3 {P at Thr202, P at Tyr204}) inhibits BAD {P at Ser99}
- (ELK1 {P at Ser383, P at Ser389}, MYC {P at Thr58, P at Ser62}) leads to DNA [nucleus]
- (AREG, TGFA, EGF) binds 2xEGFR complex
- (AREG, TGFA, EGF) binds ERBB2:EGFR complex
- EGFR leads to (PIK3CA, PIK3R3, PIK3R2 {P at Tyr605, P at Ser608}, PIK3R1, PIK3CD {P at Tyr524, P at Ser1039}, PIK3CB {P at Ser1070})
- Activation by ErbB2 overexpression (cancers) leads to 2xERBB2 complex (dashed line)
- MIR21 inhibits ERBB2 (PMID 19419954)
- MIR21 inhibits 2xERBB2 complex (PMID 19419954)
- ERBB2 leads to Shc (SHC2, SHC3, SHC4, SHC1 {P at Tyr427, P at Tyr350, P at Tyr349})
- ERBB2 leads to GRB2
- (BTC, EREG, HBEGF) binds 2xEGFR complex
- (BTC, EREG, HBEGF) binds ERBB2:EGFR complex
- (BTC, EREG, HBEGF) binds 2xERBB4 complex
- (BTC, EREG, HBEGF) binds ERBB4:ERBB2 complex
- (NRG1, NRG2) binds 2xERBB3 complex
- (NRG1, NRG2) binds ERBB3:ERBB2 complex
- (NRG1, NRG2) binds 2xERBB4 complex
- (NRG1, NRG2) binds ERBB4:ERBB2 complex
- 2xERBB3 complex leads to No signaling (dashed line)
- ERBB3 leads to (PIK3CA, PIK3R3, PIK3R2 {P at Tyr605, P at Ser608}, PIK3R1, PIK3CD {P at Tyr524, P at Ser1039}, PIK3CB {P at Ser1070})
- ERBB4 leads to Shc (SHC2, SHC3, SHC4, SHC1 {P at Tyr427, P at Tyr350, P at Tyr349})
- ERBB4 leads to GRB2
- ERBB4 leads to (PIK3CA, PIK3R3, PIK3R2 {P at Tyr605, P at Ser608}, PIK3R1, PIK3CD {P at Tyr524, P at Ser1039}, PIK3CB {P at Ser1070})
- (NRG4, NRG3) binds 2xERBB4 complex
- (NRG4, NRG3) binds ERBB4:ERBB2 complex
- AKT1 {P at Thr308, P at Ser473} inhibits BIM (BCL2L11) {P at Ser87, P at Ser69}
- AKT1 {P at Thr308, P at Ser473} inhibits BAD {P at Ser99}
- AKT1 {P at Thr308, P at Ser473} inhibits GSK3B {P at Ser9}
- AKT1 {P at Thr308, P at Ser473} inhibits CDKN1A {P at Ser146, P at Thr145}
- GSK3B {P at Ser9} inhibits (MYC {P at Thr58}, CCND1 {P at Thr286})
- MIR21 inhibits MYC {P at Thr58} (PMID 19419954)
- ERBB4 leads to (STAT5A, STAT5B)
- (STAT5A, STAT5B) leads to DNA [nucleus]

Genes and proteins (92): PIK3CA, MAPK10, RPS6KB2, AKT1, AKT2, SHC2, PLCG2, GSK3B, NRG4, MDM2, PIK3R3, ERBB4, AKT3, PLCG1, BTC, MAPK8, TP53, ERBB3, NRG1, EGFR, ERBB2, MYC, BAD, AREG, GAB1, ELK1, TGFA, SOS1, SRC, BCL2L11, GRB2, NRG3, MIR21, EREG, CDKN1A, JUN, HBEGF, EGF, EIF4EBP1, CRK, PRKCA, CDKN1B, CAMK2A, PDPK1, MTOR, HRAS, STAT5A, KRAS, CBL, CCND1, PAK4, NCK1, MAP2K7, PTK2, ABL1, NRG2, FOXO1, CAMK2B, CAMK2D, CAMK2G, PRKCB, PRKCG, CBLB, STAT5B, CRKL, ABL2, NCK2, PAK1, PAK2, PAK3, PAK5, PAK6, BUB1B-PAK6, MAP2K4, MAPK9, SHC3, SHC4, SHC1, SOS2, NRAS, PIK3R2, PIK3R1, PIK3CD, PIK3CB, RPS6KB1, ARAF, BRAF, RAF1, MAP2K1, MAPK1, MAPK3, MAP2K2

Metabolites: IP3 (CHEBI:16595), PIP3 (HMDB0004249), Ca²⁺ (CHEBI:29108), Diacylglycerol (CHEBI:18035), PIP2 (CHEBI:18348)

Linked pathways: Cell Cycle; Calcium Signaling Pathway; MAPK Signaling Pathway; Apoptosis; mTor Signaling Pathway
Diagram labels: CaMK2; Pancreatic Cancer; PLC-gamma; Non-small cell lung cancer; PKC; Proliferation; Survival; (HER2/ Neu); Angiogenesis; JNK; Nck; JNKK; Adhesion; Ras; Raf; ERK; MEK; Sos; Migration / Invasion; Differentiation; Cell survival; PI3K; Colon cancer; PKB/Akt; Metabolism; Glioma; Cell cycle progression; Endometrial cancer; Protein synthesis
Literature for components:
- KRAS: PMID 20573930
References:
- Olayioye MA et al. (2000) The ErbB signaling network: receptor heterodimerization in development and cancer. EMBO J. PMID 10880430
- Citri A et al. (2006) EGF-ERBB signalling: towards the systems level. Nat Rev Mol Cell Biol. PMID 16829981
- Liang J et al. (2003) Multiple roles of the PI3K/PKB (Akt) pathway in cell cycle progression. Cell Cycle. PMID 12851486
- Schulze WX et al. (2005) Phosphotyrosine interactome of the ErbB-receptor kinase family. Mol Syst Biol. PMID 16729043
- Muthuswamy SK et al. (1999) Controlled dimerization of ErbB receptors provides evidence for differential signaling by homo- and heterodimers. Mol Cell Biol. PMID 10490623
- Scaltriti M et al. (2006) The epidermal growth factor receptor pathway: a model for targeted therapy. Clin Cancer Res. PMID 17000658
- Hashimoto Y et al. (1998) Phosphorylation of CrkII adaptor protein at tyrosine 221 by epidermal growth factor receptor. J Biol Chem. PMID 9642287
- Hynes NE et al. (2005) ERBB receptors and cancer: the complexity of targeted inhibitors. Nat Rev Cancer. PMID 15864276
- Ryan DP et al. (2010) Case records of the Massachusetts General Hospital. Case 19-2010. A 35-year-old man with adenocarcinoma of the cecum. N Engl J Med. PMID 20573930
- Yarden Y et al. (2001) Untangling the ErbB signalling network. Nat Rev Mol Cell Biol. PMID 11252954
- Normanno N et al. (2006) Epidermal growth factor receptor (EGFR) signaling in cancer. Gene. PMID 16377102
- Holbro T et al. (2004) ErbB receptors: directing key signaling networks throughout life. Annu Rev Pharmacol Toxicol. PMID 14744244
- Hornbeck PV et al. (2015) PhosphoSitePlus, 2014: mutations, PTMs and recalibrations. Nucleic Acids Res. PMID 25514926
- McCarty JH (1998) The Nck SH2/SH3 adaptor protein: a regulator of multiple intracellular signal transduction events. Bioessays. PMID 9872057
- Clark DE et al. (2005) ERBB4/HER4 potentiates STAT5A transcriptional activity by regulating novel STAT5A serine phosphorylation events. J Biol Chem. PMID 15863494
- Oda K et al. (2005) A comprehensive pathway map of epidermal growth factor receptor signaling. Mol Syst Biol. PMID 16729045
- Marmor MD et al. (2004) Signal transduction and oncogenesis by ErbB/HER receptors. Int J Radiat Oncol Biol Phys. PMID 14967450
- Huang TH et al. (2009) Up-regulation of miR-21 by HER2/neu signaling promotes cell invasion. J Biol Chem. PMID 19419954